Drug: Sodium phenylbutyrate and taurursodiol
KEGG drug D12439
Also called: Relyvrio (TN)

[Properties]
- Component: Sodium phenylbutyrate, (Taurursodiol | Taurursodiol dihydrate)

[Efficacy]
- Neurodegenerative diseases agent

[Diseases]
- Amyotrophic lateral sclerosis

[Classification]
- Anatomical Therapeutic Chemical (ATC) classification > N NERVOUS SYSTEM > N07 OTHER NERVOUS SYSTEM DRUGS > N07X OTHER NERVOUS SYSTEM DRUGS > N07XX Other nervous system drugs > N07XX19 Sodium phenylbutyrate and ursodoxicoltaurine
- USP drug classification > Central Nervous System Agents > Amyotrophic Lateral Sclerosis (ALS) Agents > Sodium Phenylbutyrate/ Taurursodiol
- New drug approvals in the USA [br08319.html] > New molecular entities and new therapeutic biological products

[Comment]
- ATC code: N07XX19

[Cross-references]
- PubChem: 497620852
